MNXR185592: reaction in the MetaNetX namespace

Reaction: a monoglyceride + Fatty-Acids = 1,3-Diacylglycerol + H2O
Not balanced or not checked.
Compounds:
- a monoglyceride (MNXM162272; metacycM:Monoacylglycerols)
- Fatty-Acids (MNXM728578; seedM:cpd27058), CHO2*, charge 0, SMILES [*]C(=O)O[H]
- 1,3-Diacylglycerol (MNXM728236; seedM:cpd12877), C5H6O5*2, charge 0, SMILES [*]C(=O)OCC(O)COC([*])=O
- H2O (WATER; mnx:WATER), H2O, charge 0, SMILES [H]O[H]

The same reaction in each source database:
- ModelSEED rxn44196: H2O + 1,3-Diacylglycerol = Fatty-Acids + Monoacylglycerols
